Other reactions (part 9 of 36)

ModelSEED model template for mycobacteria. Each reaction is followed by the functional roles that bring it into a model.

ATP + 2 H+ + Reduced flavodoxin <=> H2O + dATP + Oxidized flavodoxin (rxn32634; gapfilling)
H2O + 4-Hydroxy-3-polyprenylbenzoate <=> 2 H+ + 3-Polyprenyl-4,5-dihydroxybenzoate (rxn32955; gapfilling)
NADPH + UDP-glucose + H+ => H2O + NADP + UDP-L-rhamnose (rxn33085; gapfilling)
H2O + 1-Naphthol <=> 2 H+ + Naphthalene-1,4-diol (rxn33128; gapfilling)
N-acetyl-glucosamine-1-phosphate => N-Acetyl-D-glucosamine 6-phosphate (rxn33285; gapfilling)
Succinate <=> 2 H+ + Fumarate (rxn33444; gapfilling)
NADH + 0.5 O2 + ADP + Phosphate + 2 H+ => 2 H2O + ATP + NAD (rxn33680; gapfilling)
S-Adenosyl-L-methionine + 2-methyl-6-phytyl-1,4-benzoquinone => S-Adenosyl-homocysteine + H+ + 2,3-dimethyl-6-phytyl-1,4-benzoquinone (rxn33767; gapfilling)
ATP + Ribulose => ADP + H+ + L-ribulose-5-phosphate (rxn33868; gapfilling)
2 H2O + ATP => 2 PPi + AMP (rxn33892; gapfilling)
PPi + AMP => ATP + CoA (rxn33912; gapfilling)
H2O + S-Adenosyl-homocysteine <=> Adenosine + Homocysteine (rxn33978; gapfilling)
0.5 O2 + 2 GSH => H2O + Oxidized glutathione (rxn34003; gapfilling)
H2O + Deoxy-ADP + ThioS => ADP + ReThio (rxn34060; gapfilling)
ATP + Dexoxy-ADP => ADP + dATP (rxn34061; gapfilling)
H2O + Deoxy-GDP + ThioS => GDP + ReThio (rxn34065; gapfilling)
H2O + Formamide => NH3 + Formate (rxn34213; gapfilling)
Glycine_biomass => Glycine (rxn34277; gapfilling)
L-Valine_biomass => L-Valine (rxn34282; gapfilling)
2 H+ + 3-Chloroallyl aldehyde => trans-3-Chloro-2-propene-1-ol (rxn34308; gapfilling)
O2 + 2,3-Bis(4-hydroxyphenyl)-1,2-propanediol => 3 H+ + 4-Hydroxybenzoate + 4-Hydroxyphenacyl alcohol (rxn34319; gapfilling)
H2O + G09660 => Sulfate + G02632 (rxn34321; gapfilling)
NADPH + O2 + H+ + Cyclophosphamide anhydrous <=> H2O + NADP + 4-Hydroxycyclophosphamide (rxn34323; gapfilling)
Cyclophosphamide anhydrous <=> 2-Chloroethanal + 3-Dechloroethylifosfamide (rxn34324; gapfilling)
3 ATP + 2 NADPH + O2 + 2 H+ => 2 H2O + 2 NADP + 3 ADP + 3 Phosphate + 8 hv (rxn34325; gapfilling)
(nothing) => hv (rxn34326; gapfilling)
NADPH + 0.5 O2 + H+ => H2O + NADP + 4 hv (rxn34327; gapfilling)
2 ATP => 2 ADP + 2 Phosphate + 2 hv (rxn34329; gapfilling)
Ferricytochrome b5 <=> Ferrocytochrome b5 (rxn34344; gapfilling)
NADPH + 2 O2 + 2 H+ + 24-Methylenecycloartanol => 2 H2O + NADP + Formate + Cycloeucalenol (rxn34596; gapfilling)
H2O + L-Cystine <=> NH3 + Pyruvate + Thiocysteine (rxn34670; gapfilling)
O2 + Citalopram => Formate + H+ + Demethylcitalopram (rxn34676; gapfilling)
NADH + O2 + Citalopram <=> H2O + NAD + Citalopram N-oxide (rxn34677; gapfilling)
2 O2 + Lidocaine => 2 Formate + 2 H+ + Monoethylglycinexylidide (rxn34683; gapfilling)
H2O + 2 H+ + 2-Fluoro-3-ureidopropionic acid => CO2 + NH3 + alpha-Fluoro-beta-alanine (rxn34692; gapfilling)
H2O + beta-D-Fructose 2-phosphate <=> Phosphate + beta-D-Fructose (rxn34763; gapfilling)
H2O + Melitose => Melibiose + beta-D-Fructose (rxn34780; gapfilling)
coniferonyl-coa + Sulfoquinovosyldiacylglycerol (1-(11Z)-octadecenoyl,2-hexadecanoyl, 18:1(11Z)/16:0) => CoA + 2'-O-all-cis-5,9,12,15-octadecatetraenoyl-sulfoquinovosyldiacylglycerol (2'-18:4(5,9,12,15)/18:1(11Z)/16:0) (rxn35084; gapfilling)
coniferonyl-coa + Sulfoquinovosyldiacylglycerol (1-(9Z)-octadecenoyl,2-hexadecanoyl, 18:1(9Z)/16:0) => CoA + 2'-O-all-cis-5,9,12,15-octadecatetraenoyl-sulfoquinovosyldiacylglycerol (2'-18:4(5,9,12,15)/18:1(9Z)/16:0) (rxn35085; gapfilling)
pinolenyl-coa + Sulfoquinovosyldiacylglycerol (1-(11Z)-octadecenoyl,2-hexadecanoyl, 18:1(11Z)/16:0) => CoA + 2'-O-all-cis-5,9,12-octadecatrienoyl-sulfoquinovosyldiacylglycerol (2'-18:3(5,9,12)/18:1(11Z)/16:0) (rxn35086; gapfilling)
pinolenyl-coa + Sulfoquinovosyldiacylglycerol (1-(9Z)-octadecenoyl,2-hexadecanoyl, 18:1(9Z)/16:0) => CoA + 2'-O-all-cis-5,9,12-octadecatrienoyl-sulfoquinovosyldiacylglycerol (2'-18:3(5,9,12)/18:1(9Z)/16:0) (rxn35087; gapfilling)
1-Acyl-sn-glycero-3-phosphoethanolamine (18:2(9Z,12Z)) + pinolenyl-coa => CoA + phosphatidylethanolamine (18:2(9Z,12Z)/18:3(5Z,9Z,12Z)) (rxn35154; gapfilling)
H2O + 1-Acyl-sn-glycero-3-phosphoethanolamine (18:2(9Z,12Z)) => H+ + Glycerophosphoethanolamine + linoleic acid (all cis C18:2) n-6 (rxn35168; gapfilling)
PQQ (Pyrroloquinoline-quinone) oxidized form <=> PQQ (pyrroloquinoline-quinone) reduced form (rxn35236; gapfilling)
H2O + O2 + Histamine => NH3 + H2O2 + H+ + Imidazole acetaldehyde (rxn35251; gapfilling)
H2O + Asn(-b1)GlcNAc(4-b1)GlcNAc(4-b1)Man[(6-a1)Man[(6-a1)Man(2-a1)Man](3-a1)Man(2-a1)Man](3-a1)Man(2-a1)Man(2-a1)Man(3-a1)Glc(3-a1)Glc(2-a1)Glc => alpha-D-Glucose + Asn(-b1)GlcNAc(4-b1)GlcNAc(4-b1)Man[(6-a1)Man[(6-a1)Man(2-a1)Man](3-a1)Man(2-a1)Man](3-a1)Man(2-a1)Man(2-a1)Man(3-a1)Glc(3-a1)Glc (rxn35301; gapfilling)
H2O + Asn(-b1)GlcNAc(4-b1)GlcNAc(4-b1)Man[(6-a1)Man[(6-a1)Man(2-a1)Man](3-a1)Man(2-a1)Man](3-a1)Man(2-a1)Man(2-a1)Man(3-a1)Glc(3-a1)Glc(2-a1)Glc => beta-D-Glucose + Asn(-b1)GlcNAc(4-b1)GlcNAc(4-b1)Man[(6-a1)Man[(6-a1)Man(2-a1)Man](3-a1)Man(2-a1)Man](3-a1)Man(2-a1)Man(2-a1)Man(3-a1)Glc(3-a1)Glc (rxn35302; gapfilling)
H2O + 2 ATP + CO2 + NH3 => 2 ADP + Phosphate + 3 H+ + Carbamoylphosphate (rxn35314; gapfilling)
3 H2O + 2 NAD + 4-Imidazolone-5-propanoate <=> 2 NADH + NH3 + Formate + 4-Oxoglutaramate (rxn35320; gapfilling)
NH3 + 5-10-Methenyltetrahydrofolate <=> 2 H+ + 5-Formiminotetrahydrofolate (rxn35344; gapfilling)
NADP + CoproporphyrinogenI <=> NADPH + 5 H+ + Coproporphyrin I (rxn35386; gapfilling)
6 NADP + CoproporphyrinogenIII <=> 6 NADPH + Coproporphyrin III (rxn35387; gapfilling)
Transferrin[Fe(II)]2 <=> Fe+2 + Apotransferrin (rxn35393; gapfilling)
Pyropheophorbide a + methyl formate => 3 H+ + Pheophorbide a (rxn35408; gapfilling)
NADPH + UroporphyrinogenI <=> NADP + 7 H+ + Uroporphyrin I (rxn35411; gapfilling)
H2O + H+ + Ureidoglycine => NH3 + Ureidoglycolate (rxn35446; gapfilling)
H2O + Retinol palmitate <=> H+ + Palmitate + 11-cis-Retinol (rxn35465; gapfilling)
H2O + O2 + PM => NH3 + H2O2 + Pyridoxal (rxn35556; gapfilling)
NAD + (S,S)-2,3-Butanediol <=> NADH + H+ + (R)-Acetoin (rxn35561; gapfilling)
(E)-geranyl phosphate => PPi + CPD-4893 (rxn35568; gapfilling)
(E)-geranyl phosphate => PPi + beta-Ocimene (rxn35569; gapfilling)
(E)-geranyl phosphate => PPi + (Z)-beta-ocimene (rxn35570; gapfilling)
PPi + (E)-geranyl phosphate => Isopentenyldiphosphate + DMAPP (rxn35574; gapfilling)
DL-Serine => NH3 + Pyruvate (rxn35580; gapfilling)
NADP + beta-D-arabinofuranose <=> NADPH + H+ + D-Arabinono-1,4-lactone (rxn35583; gapfilling)
NAD + beta-D-arabinofuranose <=> NADH + H+ + D-Arabinono-1,4-lactone (rxn35584; gapfilling)
NADP + alpha-D-arabinofuranose <=> NADPH + H+ + D-Arabinono-1,4-lactone (rxn35585; gapfilling)
NAD + alpha-D-arabinofuranose <=> NADH + H+ + D-Arabinono-1,4-lactone (rxn35586; gapfilling)
NADP + alpha-D-arabinopyranose <=> NADPH + H+ + D-Arabinono-1,4-lactone (rxn35587; gapfilling)
NAD + alpha-D-arabinopyranose <=> NADH + H+ + D-Arabinono-1,4-lactone (rxn35588; gapfilling)
NADP + beta-D-arabinopyranose <=> NADPH + H+ + D-Arabinono-1,4-lactone (rxn35589; gapfilling)
NAD + beta-D-arabinopyranose <=> NADH + H+ + D-Arabinono-1,4-lactone (rxn35590; gapfilling)
NAD + 1,5-Anhydro-D-mannitol <=> NADH + H+ + 1,5-Anhydro-D-fructose (rxn35591; gapfilling)
NADH + O2 + H+ + Flavaprenin => H2O + NAD + Leachianone G (rxn35615; gapfilling)
2 NADH + 2 O2 + 2 H+ + 5-Epiaristolochene => 2 H2O + 2 NAD + Capsidiol (rxn35618; gapfilling)
NADH + O2 + 2 H+ + Sarpagan-17-ol => H2O + NAD + Sarpagine (rxn35623; gapfilling)
NADH + O2 + H+ + Phenylacetone => H2O + NAD + benzylacetate (rxn35626; gapfilling)
2 NADP + (+)-Gallocatechin <=> 2 NADPH + 3 H+ + Ephdine (rxn35642; gapfilling)
2 NAD + (+)-Gallocatechin <=> 2 NADH + 3 H+ + Ephdine (rxn35643; gapfilling)
H2O + UDP-glucose + Evodin <=> UDP + 2 H+ + Glucosyl-limonin (rxn35666; gapfilling)
H2O + NADP + 2,4-Diaminopentanoate <=> NADPH + NH3 + H+ + 2-amino-4-ketopentanoate (rxn35674; gapfilling)
H2O + NAD + 2,4-Diaminopentanoate <=> NADH + NH3 + H+ + 2-amino-4-ketopentanoate (rxn35675; gapfilling)
H2O + Folate <=> L-Glutamate + Pteroic acid (rxn35677; gapfilling)
(S)-3-Hydroxybutyryl-CoA <=> 3-Hydroxybutanoyl-CoA (rxn35680; gapfilling)
NADP + 2-cis,6-trans-Farnesol <=> NADPH + H+ + 2-trans,6-trans-Farnesal (rxn35709; gapfilling)
NAD + 2-cis,6-trans-Farnesol <=> NADH + H+ + 2-trans,6-trans-Farnesal (rxn35710; gapfilling)
NADP + (2Z,6Z)-3,7,11-trimethyldodeca-2,6,10-trien-1-ol <=> NADPH + H+ + 2-trans,6-trans-Farnesal (rxn35728; gapfilling)
NAD + (2Z,6Z)-3,7,11-trimethyldodeca-2,6,10-trien-1-ol <=> NADH + H+ + 2-trans,6-trans-Farnesal (rxn35729; gapfilling)
NADP + (2E,6Z)-3,7,11-trimethyldodeca-2,6,10-trien-1-ol <=> NADPH + H+ + 2-trans,6-trans-Farnesal (rxn35730; gapfilling)
NAD + (2E,6Z)-3,7,11-trimethyldodeca-2,6,10-trien-1-ol <=> NADH + H+ + 2-trans,6-trans-Farnesal (rxn35731; gapfilling)
NADP + hexanol <=> NADPH + 3 H+ + 3-Hexenal (rxn35744; gapfilling)
NAD + hexanol <=> NADH + 3 H+ + 3-Hexenal (rxn35745; gapfilling)
NADP + trans-2-hexenol <=> NADPH + H+ + 3-Hexenal (rxn35746; gapfilling)
NAD + trans-2-hexenol <=> NADH + H+ + 3-Hexenal (rxn35747; gapfilling)
NADP + H+ + (-)-ipsdienol <=> NADPH + 4-isopropylcyclohexenecarbaldehyde (rxn35904; gapfilling)
NAD + H+ + (-)-ipsdienol <=> NADH + 4-isopropylcyclohexenecarbaldehyde (rxn35905; gapfilling)
NADP + H+ + (+)-ipsdienol <=> NADPH + 4-isopropylcyclohexenecarbaldehyde (rxn35906; gapfilling)
NAD + H+ + (+)-ipsdienol <=> NADH + 4-isopropylcyclohexenecarbaldehyde (rxn35907; gapfilling)
NADP + 1-Pentanol <=> NADPH + 3 H+ + (E)-2-penten-1-al (rxn35984; gapfilling)
NAD + 1-Pentanol <=> NADH + 3 H+ + (E)-2-penten-1-al (rxn35985; gapfilling)
NADP + 1-tetracosanol <=> NADPH + 3 H+ + (15Z)-tetracos-15-enal (rxn36010; gapfilling)
NAD + 1-tetracosanol <=> NADH + 3 H+ + (15Z)-tetracos-15-enal (rxn36011; gapfilling)
NADP + (S)-Propane-1,2-diol <=> NADPH + H+ + D-Lactaldehyde (rxn36052; gapfilling)
NAD + (S)-Propane-1,2-diol <=> NADH + H+ + D-Lactaldehyde (rxn36053; gapfilling)
NADP + Optal <=> NADPH + H+ + Propanal (rxn36075; gapfilling)
NADP + heptanol <=> NADPH + H+ + Heptanal (rxn36094; gapfilling)
NAD + heptanol <=> NADH + H+ + Heptanal (rxn36095; gapfilling)
NADP + 1-Dodecanol <=> NADPH + H+ + Dodecanal (rxn36099; gapfilling)
NAD + 1-Dodecanol <=> NADH + H+ + Dodecanal (rxn36100; gapfilling)
NADP + 1-dotriacontanol <=> NADPH + H+ + dotriacontanal (rxn36101; gapfilling)
NAD + 1-dotriacontanol <=> NADH + H+ + dotriacontanal (rxn36102; gapfilling)
NADP + 1-Hexacosanol <=> NADPH + H+ + hexacosanal (rxn36117; gapfilling)
NAD + 1-Hexacosanol <=> NADH + H+ + hexacosanal (rxn36118; gapfilling)
NADP + 1-Hexacosanol <=> NADPH + 3 H+ + 20-hexacosenal (rxn36119; gapfilling)
NAD + 1-Hexacosanol <=> NADH + 3 H+ + 20-hexacosenal (rxn36120; gapfilling)
NADP + 1-Hexacosanol <=> NADPH + 3 H+ + 5-hexacosenal (rxn36121; gapfilling)
NAD + 1-Hexacosanol <=> NADH + 3 H+ + 5-hexacosenal (rxn36122; gapfilling)
NADPH + 5 H+ + 17,20-hexacosadienal => NADP + 1-Hexacosanol (rxn36123; gapfilling)
NADH + 5 H+ + 17,20-hexacosadienal => NAD + 1-Hexacosanol (rxn36124; gapfilling)
NADP + Octacosanol <=> NADPH + H+ + octacosanal (rxn36125; gapfilling)
NAD + Octacosanol <=> NADH + H+ + octacosanal (rxn36126; gapfilling)
NADP + Octacosanol <=> NADPH + 3 H+ + 5-octacosenal (rxn36127; gapfilling)
NAD + Octacosanol <=> NADH + 3 H+ + 5-octacosenal (rxn36128; gapfilling)
NADP + Octacosanol <=> NADPH + 3 H+ + 19-octacosenal (rxn36129; gapfilling)
NAD + Octacosanol <=> NADH + 3 H+ + 19-octacosenal (rxn36130; gapfilling)
NADPH + 5 H+ + 19,22-octacosadienal => NADP + Octacosanol (rxn36131; gapfilling)
NADH + 5 H+ + 19,22-octacosadienal => NAD + Octacosanol (rxn36132; gapfilling)
NADPH + 5 H+ + 16,19-octacosadienal => NADP + Octacosanol (rxn36133; gapfilling)
NADH + 5 H+ + 16,19-octacosadienal => NAD + Octacosanol (rxn36134; gapfilling)
NADP + 1-tetracosanol <=> NADPH + H+ + tetracosanal (rxn36135; gapfilling)
NAD + 1-tetracosanol <=> NADH + H+ + tetracosanal (rxn36136; gapfilling)
NADP + 1-tetratriacontanol <=> NADPH + H+ + tetratriacontanal (rxn36139; gapfilling)
NAD + 1-tetratriacontanol <=> NADH + H+ + tetratriacontanal (rxn36140; gapfilling)
NADP + 5 H+ + (-)-ipsdienol <=> NADPH + Decanal (rxn36200; gapfilling)
NAD + 5 H+ + (-)-ipsdienol <=> NADH + Decanal (rxn36201; gapfilling)
NADP + 5 H+ + (+)-ipsdienol <=> NADPH + Decanal (rxn36202; gapfilling)
NAD + 5 H+ + (+)-ipsdienol <=> NADH + Decanal (rxn36203; gapfilling)
NADP + 1-Pentanol <=> NADPH + H+ + pentanal (rxn36312; gapfilling)
NAD + 1-Pentanol <=> NADH + H+ + pentanal (rxn36313; gapfilling)
NADP + hexanol <=> NADPH + H+ + hexanal (rxn36321; gapfilling)
NADP + H+ + trans-2-hexenol <=> NADPH + hexanal (rxn36322; gapfilling)
NAD + H+ + trans-2-hexenol <=> NADH + hexanal (rxn36323; gapfilling)
NADP + (S)-Propane-1,2-diol <=> NADPH + 3 H+ + 2-Oxopropanal (rxn36326; gapfilling)
NAD + (S)-Propane-1,2-diol <=> NADH + 3 H+ + 2-Oxopropanal (rxn36327; gapfilling)
H2O + NADP + 10 H+ + 4,9-dimethyldodeca-2,4,6,8,10-pentaene-1,12-dial <=> NADPH + 3-hydroxy myristic acid (rxn36477; gapfilling)
H2O + NAD + 10 H+ + 4,9-dimethyldodeca-2,4,6,8,10-pentaene-1,12-dial <=> NADH + 3-hydroxy myristic acid (rxn36478; gapfilling)
H2O + NADP + 4 H+ + (2E,4E,6E)-4-methylocta-2,4,6-trienedial <=> NADPH + 9-Oxononanoic acid (rxn36485; gapfilling)
H2O + NAD + 4 H+ + (2E,4E,6E)-4-methylocta-2,4,6-trienedial <=> NADH + 9-Oxononanoic acid (rxn36486; gapfilling)
H2O + NADP + 10 H+ + 4,9-dimethyldodeca-2,4,6,8,10-pentaene-1,12-dial <=> NADPH + 2S-Hydroxytetradecanoate (rxn36508; gapfilling)
H2O + NAD + 10 H+ + 4,9-dimethyldodeca-2,4,6,8,10-pentaene-1,12-dial <=> NADH + 2S-Hydroxytetradecanoate (rxn36509; gapfilling)
H2O + NADP + nonanal <=> NADPH + 2 H+ + Nonanoate (rxn36588; gapfilling)
H2O + NADP + 2 H+ + 3,6-Nonadienal => NADPH + Nonanoate (rxn36591; gapfilling)
H2O + NAD + 2 H+ + 3,6-Nonadienal => NADH + Nonanoate (rxn36592; gapfilling)
NADP + Choloyl-CoA <=> NADPH + H+ + 3-oxo-choloyl-CoA (rxn36657; gapfilling)
NAD + Choloyl-CoA <=> NADH + H+ + 3-oxo-choloyl-CoA (rxn36658; gapfilling)
ATP + D-Allose => ADP + H+ + D-Hexose 6-phosphate (rxn36734; gapfilling)
ATP + beta-D-fructopyranose => ADP + H+ + D-Hexose 6-phosphate (rxn36737; gapfilling)
ATP + D-Tagatose => ADP + H+ + D-Hexose 6-phosphate (rxn36740; gapfilling)
NADP + Imidazole lactate <=> NADPH + 2 H+ + Imidazole pyruvate (rxn36748; gapfilling)
ATP + beta-L-arabinopyranose => ADP + H+ + beta-L-Arabinose 1-phosphate (rxn36751; gapfilling)
O2 + 4 Resorcin <=> 2 H2O + 4 3-benzosemiquinone (rxn36754; gapfilling)
NADPH + H+ + 2-Hexaprenyl-6-methoxy-1,4-benzoquinone => NADP + 2-methoxy-6-all trans-hexaprenyl-2-methoxy-1,4-benzoquinol (rxn36781; gapfilling)
NADH + H+ + 2-Hexaprenyl-6-methoxy-1,4-benzoquinone => NAD + 2-methoxy-6-all trans-hexaprenyl-2-methoxy-1,4-benzoquinol (rxn36782; gapfilling)
NADPH + H+ + 2-decaprenyl-6-methoxy-1,4-benzoquinone => NADP + 2-methoxy-6-all trans-decaprenyl-2-methoxy-1,4-benzoquinol (rxn36788; gapfilling)
NADH + H+ + 2-decaprenyl-6-methoxy-1,4-benzoquinone => NAD + 2-methoxy-6-all trans-decaprenyl-2-methoxy-1,4-benzoquinol (rxn36789; gapfilling)
NADPH + H+ + 2-nonaprenyl-6-methoxy-1,4-benzoquinone => NADP + 2-methoxy-6-all trans-nonaprenyl-2-methoxy-1,4-benzoquinol (rxn36790; gapfilling)
NADH + H+ + 2-nonaprenyl-6-methoxy-1,4-benzoquinone => NAD + 2-methoxy-6-all trans-nonaprenyl-2-methoxy-1,4-benzoquinol (rxn36791; gapfilling)
NADPH + H+ + 2-nonaprenyl-3-methyl-6-methoxy-1,4-benzoquinone => NADP + 2-nonaprenyl-3-methyl-6-methoxy-1,4-benzoquinol (rxn36792; gapfilling)
NADH + H+ + 2-nonaprenyl-3-methyl-6-methoxy-1,4-benzoquinone => NAD + 2-nonaprenyl-3-methyl-6-methoxy-1,4-benzoquinol (rxn36793; gapfilling)
NADPH + MK-9(H2 => NADP + H+ + MKH2-9 (rxn36814; gapfilling)
NADH + MK-9(H2 => NAD + H+ + MKH2-9 (rxn36815; gapfilling)
NADPH + H+ + Decylubiquinone => NADP + Decylubiquinol (rxn36828; gapfilling)
NADH + H+ + Decylubiquinone => NAD + Decylubiquinol (rxn36829; gapfilling)
NADPH + Decylubiquinone => NADP + 3 H+ + ubiquinol-2 (rxn36830; gapfilling)
NADH + Decylubiquinone => NAD + 3 H+ + ubiquinol-2 (rxn36831; gapfilling)
NADPH + 5 H+ + ubiquinone-2 => NADP + Decylubiquinol (rxn36832; gapfilling)
NADH + 5 H+ + ubiquinone-2 => NAD + Decylubiquinol (rxn36833; gapfilling)
NADP + Geranylhy droquinone => NADPH + 5 H+ + 2-methyl-3-(3-methyl-2-butenyl)naphthoquinone (rxn36834; gapfilling)
NAD + Geranylhy droquinone => NADH + 5 H+ + 2-methyl-3-(3-methyl-2-butenyl)naphthoquinone (rxn36835; gapfilling)
NADPH + H+ + coenzyme-Q7 => NADP + ubiquinol(7) (rxn36838; gapfilling)
NADH + H+ + coenzyme-Q7 => NAD + ubiquinol(7) (rxn36839; gapfilling)
NADPH + H+ + ubiquinone-1 => NADP + ubiquinol(1) (rxn36842; gapfilling)
NADH + H+ + ubiquinone-1 => NAD + ubiquinol(1) (rxn36843; gapfilling)
NADPH + H+ + ubiquinone-2 => NADP + ubiquinol-2 (rxn36848; gapfilling)
NADH + H+ + ubiquinone-2 => NAD + ubiquinol-2 (rxn36850; gapfilling)
H2O + Phosphatidylglycerophosphate (dihexadec-9-enoyl, n-C16:1) <=> Phosphate + phosphatidylglycerol (dihexadec-9-enoyl, n-C16:1) (rxn36938; gapfilling)
NADPH + H+ + L-Sorbose 1P <=> NADP + D-glucitol 6-phosphate (rxn37014; gapfilling)
NADH + H+ + L-Sorbose 1P <=> NAD + D-glucitol 6-phosphate (rxn37015; gapfilling)
UDP-glucose + Phloretin <=> UDP + H+ + Phlorizin (rxn37075; gapfilling)
NADP + D-mannitol, 1-(dihydrogenphosphate) <=> NADPH + H+ + beta-D-Fructose 6-phosphate (rxn37081; gapfilling)
UDP-glucose + Indolebutyric acid <=> UDP + IBA-Glc (rxn37085; gapfilling)
NADH + H+ + L-Glycerose <=> NAD + Glycerol (rxn37092; gapfilling)
NADPH + O2 + 4-Nitrocatechol <=> H2O + NADP + Nitrite + Hydroxybenzoquinone (rxn37098; gapfilling)
NADH + O2 + 4-Nitrocatechol <=> H2O + NAD + Nitrite + Hydroxybenzoquinone (rxn37099; gapfilling)
NADPH + O2 + 2,3-Dehydro-UWM6 => 2 H2O + NADP + 8-methyltetraphene-1,5,6,11,12-pentol (rxn37100; gapfilling)
NADH + O2 + 2,3-Dehydro-UWM6 => 2 H2O + NAD + 8-methyltetraphene-1,5,6,11,12-pentol (rxn37101; gapfilling)
NADP + 3alpha-androstanediol <=> NADPH + H+ + Androstanolone (rxn37152; gapfilling)
NAD + 3alpha-androstanediol <=> NADH + H+ + Androstanolone (rxn37153; gapfilling)
UDP-glucose + 2-Naphthol <=> UDP + H+ + 2-naphthol glucoside (rxn37168; gapfilling)
UDP-glucose + 1-Naphthol <=> UDP + H+ + 1-naphthol glucoside (rxn37169; gapfilling)
NADP + dTDP-4-dehydro-2,6-dideoxy-alpha-D-allose <=> NADPH + H+ + dTDP 1-ester with (6R)-5,6-dihydro-4-hydroxy-6-methyl-5-oxo-2H-pyran (rxn37170; gapfilling)
NAD + dTDP-4-dehydro-2,6-dideoxy-alpha-D-allose <=> NADH + H+ + dTDP 1-ester with (6R)-5,6-dihydro-4-hydroxy-6-methyl-5-oxo-2H-pyran (rxn37171; gapfilling)
2 NADP + H+ + 3,3'-bipyridine-2,2',5,5',6,6'-hexol <=> 2 NADPH + Blue pigment (rxn37176; gapfilling)
2 NAD + H+ + 3,3'-bipyridine-2,2',5,5',6,6'-hexol <=> 2 NADH + Blue pigment (rxn37177; gapfilling)
NADP + furfuryl alcohol <=> NADPH + H+ + Furfural (rxn37178; gapfilling)
UDP-glucose + Paromamine <=> UDP + H+ + 6-O-Glc-paromamine (rxn37183; gapfilling)
3 NADPH + 3 O2 + 2 H+ + 4,4-Dimethyl-5alpha-cholest-7-en-3beta-ol => 4 H2O + 3 NADP + 3beta-Hydroxy-4beta-methyl-5alpha-cholest-7-ene-4alpha-carboxylate (rxn37184; gapfilling)
3 NADH + 3 O2 + 2 H+ + 4,4-Dimethyl-5alpha-cholest-7-en-3beta-ol => 4 H2O + 3 NAD + 3beta-Hydroxy-4beta-methyl-5alpha-cholest-7-ene-4alpha-carboxylate (rxn37185; gapfilling)
2 UDP-glucose + delphinidin 3-O-(6''-O-malonyl)-beta-glucoside <=> 2 UDP + 2 H+ + Ternatin C5 (rxn37188; gapfilling)
H2O + 6G,6-kestotetraose => 6G-kestotriose + beta-D-Fructose (rxn37234; gapfilling)
H2O + NADP + D,L-malic semialdehyde <=> NADPH + 2 H+ + L-Malate (rxn37261; gapfilling)
H2O + NAD + D,L-malic semialdehyde <=> NADH + 2 H+ + L-Malate (rxn37262; gapfilling)
UDP-glucose + beta-D-fructopyranose <=> UDP + H+ + Sucrose (rxn37269; gapfilling)
UDP-glucose + Hesperetin <=> UDP + H+ + hesperitin-7-O-beta-D-glucoside (rxn37292; gapfilling)
UDP-glucose + Sulfuretin <=> UDP + H+ + sulfuretin 6-glucoside (rxn37346; gapfilling)
UDP-glucose + delphinidin 3-O-(6''-O-malonyl)-beta-glucoside <=> UDP + H+ + Delphinidin 3-O-(6''-O-malonyl)-beta-glucoside-3'-O-beta-glucoside (rxn37349; gapfilling)
UDP-glucose + delphinidin 3-O-glucosyl-5-O-caffeoylglucoside <=> UDP + H+ + delphinidin 3-O-glucosyl-5-O-caffeoylglucoside-3'-O-glucoside (rxn37350; gapfilling)
UDP-glucose + 6-Hydroxyflavone <=> UDP + H+ + 6-O-beta-D-glucosyl-6-hydroxyflavone (rxn37353; gapfilling)
UDP-glucose + 7-Hydroxyflavone <=> UDP + 7-O-beta-D-glucosyl-7-hydroxyflavone (rxn37354; gapfilling)
UDP-glucose + (3S)-3-Hydroxycyclocitral <=> UDP + H+ + Picrocrocin (rxn37360; gapfilling)
NADPH + O2 + H+ + Tryptamine => H2O + NADP + Serotonin (rxn37361; gapfilling)
NADH + O2 + H+ + Tryptamine => H2O + NAD + Serotonin (rxn37362; gapfilling)
NADP + alpha-L-arabinopyranose <=> NADPH + H+ + L-Arabinono-1,4-lactone (rxn37366; gapfilling)
NAD + alpha-L-arabinopyranose <=> NADH + H+ + L-Arabinono-1,4-lactone (rxn37367; gapfilling)
NADP + beta-L-arabinopyranose <=> NADPH + H+ + L-Arabinono-1,4-lactone (rxn37368; gapfilling)
NAD + beta-L-arabinopyranose <=> NADH + H+ + L-Arabinono-1,4-lactone (rxn37369; gapfilling)
NADPH + H+ + o-Hydroxylaminobenzoate => H2O + NADP + Anthranilate (rxn37373; gapfilling)
NADH + H+ + o-Hydroxylaminobenzoate => H2O + NAD + Anthranilate (rxn37374; gapfilling)
UDP-glucose + Gypsogenin <=> UDP + gypsogenin-28-beta-D-glucoside (rxn37392; gapfilling)
UDP-glucose + gypsogenate <=> UDP + gypsogenate-28-beta-D-glucoside (rxn37393; gapfilling)
UDP-glucose + 16-alpha-hydroxygypsogenate <=> UDP + 16-alpha--hydroxygypsogenic acid-28-beta-D-glucoside (rxn37394; gapfilling)
UDP-glucose + 2-beta,3-beta-Dihydroxyolean-12-ene-23,28-dioic acid <=> UDP + 23-Glc-medicagenic acid (rxn37395; gapfilling)
UDP-glucose + 2-beta,3-beta-Dihydroxyolean-12-ene-23,28-dioic acid <=> UDP + H+ + 28-Glc-medicagenic acid (rxn37396; gapfilling)
NADH + H+ + CDP-4-dehydro-3,6-dideoxy-D-glucose <=> NAD + CDPparatose (rxn37408; gapfilling)
UDP-glucose + 7-deoxyloganetate <=> UDP + H+ + 7-Deoxyloganate (rxn37411; gapfilling)
NADH + 2 H+ + hexanoyl-1,3,6,8-tetrahydroxy-anthraquinone <=> NAD + (1'S)-averantin (rxn37422; gapfilling)
2 NADPH + O2 + Chromium (VI) => 2 NADP + H2O2 + Chromium (III) (rxn37433; gapfilling)
2 NADH + O2 + Chromium (VI) => 2 NAD + H2O2 + Chromium (III) (rxn37434; gapfilling)
UDP-glucose + heptosyl-heptosyl-kdo2-lipidA <=> UDP + H+ + glucosyl-(heptosyl)2-Kdo2-lipid A (rxn37435; gapfilling)
NADP + O2 + trans-ABA alcohol => H2O + NADPH + 2-trans-ABA (rxn37459; gapfilling)
NAD + O2 + trans-ABA alcohol => H2O + NADH + 2-trans-ABA (rxn37460; gapfilling)
NADH + O2 + H+ + 14-Demethyllanosterol => H2O + NAD + 4alpha-hydroxymethyl-4beta-methyl-5alpha-cholesta-8,24-dien-3beta-ol (rxn37505; gapfilling)
NAD + Pyruvate-dehydrogenase-dihydrolipoate => NADH + H+ + Oxo-glutarate-dehydrogenase-lipoyl (rxn37575; gapfilling)
NADPH + H+ + 3-oxo-dihomo gamma-linolenoyl-CoA <=> NADP + 3-hydroxy-dihomo gamma-linolenoyl-CoA (rxn37625; gapfilling)
NADH + H+ + 3-oxo-dihomo gamma-linolenoyl-CoA <=> NAD + 3-hydroxy-dihomo gamma-linolenoyl-CoA (rxn37626; gapfilling)
NAD + Oxo-glutarate-dehydrogenase-DH-lipoyl <=> NADH + H+ + BCAA-dehydrogenase-lipoyl (rxn37654; gapfilling)
NAD + Pyruvate-dehydrogenase-dihydrolipoate => NADH + H+ + BCAA-dehydrogenase-lipoyl (rxn37655; gapfilling)
NAD + Oxo-glutarate-dehydrogenase-DH-lipoyl <=> NADH + H+ + Pyruvate-dehydrogenase-lipoate (rxn37656; gapfilling)
NADP + L-Lyxitol <=> NADPH + H+ + beta-D-Ribofuranose (rxn37662; gapfilling)
NAD + L-Lyxitol <=> NADH + H+ + beta-D-Ribofuranose (rxn37663; gapfilling)
NADP + Xylitol <=> NADPH + H+ + beta-D-Ribofuranose (rxn37664; gapfilling)
NAD + Xylitol <=> NADH + H+ + beta-D-Ribofuranose (rxn37665; gapfilling)
NAD-P-OR-NOP + Sugar-alcohols <=> H+ + Aldoses + NADH-P-OR-NOP (rxn37666; gapfilling)
NADPH + H+ + 3-oxo-eicosatrienoyl-CoA <=> NADP + 3-hydroxy-eicosatrienoyl-CoA (rxn37724; gapfilling)
NADH + H+ + 3-oxo-eicosatrienoyl-CoA <=> NAD + 3-hydroxy-eicosatrienoyl-CoA (rxn37725; gapfilling)
UDP + H+ + 3-O-beta-D-glucosyl-daphnetin => UDP-glucose + 7,8-Dihydroxy-2H-1-benzopyran-2-one (rxn37730; gapfilling)
O2 + Acceptor + carlactone <=> H+ + Donor-H2 + carlactone carboxylate (rxn37742; gapfilling)
4-hydroxy-2-nonenal-glutathione conjugate => GSH + 4-hydroxy-2-nonenal (rxn37744; gapfilling)
3 NADPH + 3 O2 + 2 H+ + 24,25-Dihydrolanosterol => 4 H2O + 3 NADP + Formate + 4,4-dimethyl-5-alpha-cholesta-8,14-dien-3-beta-ol (rxn37747; gapfilling)
3 O2 + 2 H+ + 14-Demethyllanosterol + 3 NADH-P-OR-NOP <=> 4 H2O + 4alpha-Methylzymosterol-4-carboxylate + 3 NAD-P-OR-NOP (rxn37757; gapfilling)
3 NADH + 3 O2 + 2 H+ + 14-Demethyllanosterol => 4 H2O + 3 NAD + 4alpha-Methylzymosterol-4-carboxylate (rxn37758; gapfilling)
O2 + 1-dotriacontanol => H2O2 + dotriacontanal (rxn37770; gapfilling)
O2 + 1-Hexacosanol => H2O2 + hexacosanal (rxn37771; gapfilling)
O2 + Octacosanol => H2O2 + octacosanal (rxn37772; gapfilling)
O2 + 1-tetracosanol => H2O2 + tetracosanal (rxn37773; gapfilling)
O2 + 1-tetratriacontanol => H2O2 + tetratriacontanal (rxn37774; gapfilling)
Co2+ + Precorrin 2 <=> 3 H+ + cobalt-dihydrosirohydrochlorin (rxn37794; gapfilling)
General-rRNA-Substrates <=> Pseudouridine-containing-rRNAs (rxn37812; gapfilling)
docosane => 1-docosanol (rxn37832; gapfilling)
2H-1-benzopyran-2-one, 6-(beta-D-glucopyranosyloxy)-7-hydroxy- => 1-eicosanol (rxn37833; gapfilling)
C18-n-Alkane => 1-octadecanol (rxn37835; gapfilling)
1-pentatriacontanol => n-pentatriacontane (rxn37836; gapfilling)
n-tetradecane => 1-tetradecanol (rxn37837; gapfilling)
n-triacontane => 1-Triacontanol (rxn37838; gapfilling)
23-hydroxytricosanoate => tricosanoate (rxn37841; gapfilling)
25-hydroxypentacosanoate => pentacosanoate (rxn37843; gapfilling)
UDP-galactose => UDP-glucose (rxn37863; gapfilling)
NAD + Dihydro-Lipoyl-Proteins <=> NADH + H+ + Lipoyl-Protein (rxn37894; gapfilling)
S-Adenosyl-L-methionine + DNA cytosine <=> S-Adenosyl-homocysteine + DNA-N4-Methylcytosine (rxn37908; gapfilling)
H2O + Glucosylated-Glucose-Acceptors <=> beta-D-Glucose + Non-Glucosylated-Glucose-Acceptors (rxn37970; gapfilling)
H+ + Octadecanal + Reduced-ferredoxins <=> CO + Heptadecane + Oxidized-ferredoxins (rxn38242; gapfilling)
Malonyl-CoA + Long-Chain-234-Saturated-acyl-CoAs <=> CoA + CO2 + Long-Chain-oxoacyl-CoAs (rxn38428; gapfilling)
NADP + Long-Chain-234-Saturated-acyl-CoAs <=> NADPH + H+ + Long-Chain-Trans-23-Dehydroacyl-CoA (rxn38433; gapfilling)
H+ + Presqualene diphosphate + NADH-P-OR-NOP <=> PPi + Supraene + NAD-P-OR-NOP (rxn38676; gapfilling)
NADP => ATP + NAD (rxn38695; gapfilling)
GSH + Pantethine => Oxidized glutathione + Pantetheine (rxn38698; gapfilling)
NADPH + Oxidized-ferredoxins => NADP + H+ + Reduced-ferredoxins (rxn38837; gapfilling)
H2O + dGTP => PPi + AMP + H+ (rxn38853; gapfilling)
H2O + ATP => PPi + 2 H+ + cGMP (rxn38854; gapfilling)
H2O + ATP => PPi + H+ + dGMP (rxn38855; gapfilling)
H2O + dGTP <=> ADP + Phosphate + H+ (rxn38902; gapfilling)
H2O + ATP => Phosphate + H+ + dGDP (rxn38903; gapfilling)
2 H+ + coenzyme-Q7 <=> ubiquinol(7) (rxn38982; gapfilling)
Succinate + coenzyme-Q7 <=> Fumarate + ubiquinol(7) (rxn38991; gapfilling)
2 H2O + H+ + alpha-Aminopropiononitrile <=> NH3 + L-Alanine (rxn39086; gapfilling)
O-Succinyl-L-homoserine + Thioether <=> Succinate + Homocysteine (rxn39103; gapfilling)
2 GTP + H+ <=> PPi + GppppG (rxn00009; conditional)
2 Glucose-1-phosphate <=> D-Glucose + D-glucose-1,6-biphosphate (rxn00013; conditional)
H2O2 + 2 Cytochrome c2+ <=> 2 H2O + 2 Cytochrome c3+ (rxn00014; conditional)
  requires: cytochrome-c peroxidase (EC 1.11.1.5)
2 NAD + 2 Hydroxylamine <=> 2 NADH + 2 H+ + Hyponitrite (rxn00017; conditional)
2 Cytochrome c3+ + 2 H2S2O3 <=> 2 Cytochrome c2+ + Tetrathionate (rxn00023; conditional)
2 Propanal <=> Propioin (rxn00030; conditional)
  requires: propioin synthase (EC 4.1.2.35)
O2 + 2 Choline <=> 2 H2O + 2 Betaine aldehyde (rxn00032; gapfilling)
O2 + 2 Inosine <=> 2 H2O + 2 5'-Oxoinosine (rxn00042; conditional)
  requires: nucleoside oxidase (EC 1.1.3.28)
O2 + 2 Catechol <=> 2 H2O + 2 1,2-Benzoquinone (rxn00043; conditional)
  requires: catechol oxidase (EC 1.10.3.1) OR monophenol monooxygenase (EC 1.14.18.1)
H2O + N-(6-Aminohexanoyl)-6-aminohexanoate <=> 2 Epsilcapramine (rxn00044; conditional)
2 1-O-Sinapoyl-beta-D-glucose <=> D-Glucose + 1,2-Bis-O-sinapoyl-beta-D-glucoside (rxn00046; conditional)
4-(4-Deoxy-beta-D-gluc-4-enuronosyl)-D-galacturonate <=> 2 5-Dehydro-4-deoxy-D-glucuronate (rxn00047; gapfilling)
3 O2 + 4 Catechol <=> 6 H2O + 2 Dibenzo[1,4]dioxin-2,3-dione (rxn00057; conditional)
  requires: catechol oxidase (dimerizing) (EC 1.1.3.14) OR catechol oxidase (EC 1.10.3.1)
NAD + H+ + 2 Fe+2 <=> NADH + 2 Fe+3 (rxn00068; conditional)
ATP + (6S)-6-beta-Hydroxy-1,4,5,6-tetrahydronicotinamide-adenine dinucleotide <=> NADH + ADP + Phosphate + H+ (rxn00099; conditional)
H2O + Triphosphate <=> Phosphate + PPi + H+ (rxn00106; conditional)
AMP + UTP <=> ADP + UDP (rxn00118; conditional)
H2O + Phosphoenolpyruvate <=> Phosphate + Pyruvate (rxn00153; conditional)
NADP + CoA + Pyruvate <=> NADPH + CO2 + Acetyl-CoA (rxn00155; conditional)
ATP + L-Glutamate <=> ADP + alpha-D-Glutamyl phosphate (rxn00180; gapfilling)
ATP + L-Glutamate <=> ADP + L-Glutamyl 1-phosphate (rxn00181; conditional)
H2O + O2 + L-Glutamate <=> NH3 + 2-Oxoglutarate + H2O2 (rxn00185; conditional)
NADP + CoA + 2-Oxoglutarate <=> NADPH + CO2 + Succinyl-CoA (rxn00197; conditional)
  requires: oxoglutarate dehydrogenase (NADP+) (EC 1.2.1.52)
2-Oxoglutarate + H+ => CO2 + 4-Oxobutanoate (rxn00203; conditional)
CO2 + H2O2 + H+ <=> H2O + O2 + CO (rxn00207; conditional)
  requires: carbon-monoxide dehydrogenase (cytochrome b-561) (EC 1.2.2.4)
NAD + D-Glucose <=> NADH + H+ + Gluconolactone (rxn00217; conditional)
  requires: glucose 1-dehydrogenase (NAD+) (EC 1.1.1.118) OR aldose 1-dehydrogenase (EC 1.1.1.121)
NADP + D-Glucose <=> NADPH + H+ + D-Glucono-1,4-lactone (rxn00218; conditional)
  requires: glucose 1-dehydrogenase (NADP+) (EC 1.1.1.119)
O2 + D-Glucose <=> H2O2 + 2-Dehydro-D-glucose (rxn00219; conditional)
  requires: pyranose oxidase (EC 1.1.3.10)
H2O + D-glucose-6-phosphate <=> Phosphate + D-Glucose (rxn00220; conditional)
  requires: sugar-terminal-phosphatase (EC 3.1.3.58) OR glucose-6-phosphatase (EC 3.1.3.9)
H2O + Acetylpyruvate <=> Pyruvate + Acetate + H+ (rxn00233; conditional)
  requires: acetylpyruvate hydrolase (EC 3.7.1.6)
H2O + 6-Acetyl-D-glucose <=> D-Glucose + Acetate + H+ (rxn00235; conditional)
H2O + GDP-glucose <=> D-Glucose + GDP + H+ (rxn00243; conditional)
H2O + Oxaloacetate <=> Acetate + H+ + Oxalate (rxn00244; conditional)
O2 + L-Malate <=> H2O2 + Oxaloacetate (rxn00264; conditional)
  requires: malate oxidase (EC 1.1.3.3)
Oxaloacetate <=> enol-Oxaloacetate (rxn00266; conditional)
Acetyl-CoA + Glycine <=> CoA + 2-Amino-acetoacetate (rxn00273; gapfilling)
Oxaloacetate + Glycine <=> Glyoxalate + L-Aspartate (rxn00276; conditional)
Acetyl-CoA + L-Alanine <=> CoA + 2-Amino-4-oxopentanoate (rxn00281; gapfilling)
NAD + Succinate <=> NADH + H+ + Fumarate (rxn00284; conditional)
H2O + Succinyl-CoA <=> CoA + Succinate + H+ (rxn00287; conditional)
Pyruvate + L-Lysine <=> L-Alanine + Allysine (rxn00315; conditional)
2-Oxoglutarate + L-Lysine <=> L-Glutamate + Allysine (rxn00317; conditional)
L-Lysine <=> NH3 + L-Pipecolate (rxn00319; gapfilling)
H2O + L-Lysine 1,6-lactam <=> L-Lysine (rxn00323; conditional)
ATP + NH3 + L-Aspartate <=> ADP + Phosphate + H+ + L-Asparagine (rxn00339; conditional)
UDP-N-acetylglucosamine + UDP-galactose <=> H+ + UMP + UDP-N-acetyl-6-(D-galactose-1-phospho)-D-glucosamine (rxn00357; conditional)
Glucose-1-phosphate + Riboflavin <=> D-Glucose + FMN (rxn00393; conditional)
NAD + L-Arginine <=> H+ + Nicotinamide + N(omega)-(ADP-D-ribosyl)-L-arginine (rxn00397; gapfilling)
H2O + O2 + L-Arginine <=> NH3 + H2O2 + 2-Oxoarginine (rxn00398; gapfilling)
NADPH + 3 O2 + 2 L-Arginine <=> 2 H2O + NADP + H+ + 2 Citrulline + 2 NO (rxn00399; gapfilling)
Pyruvate + CTP <=> Phosphoenolpyruvate + H+ + CDP (rxn00411; conditional)
CTP <=> PPi + 3',5'-Cyclic CMP (rxn00413; conditional)
  requires: cytidylate cyclase (EC 4.6.1.6)
ATP + L-Serine + H+ <=> PPi + (L-Seryl)adenylate (rxn00418; gapfilling)
H2O + NAD + L-Serine <=> NADH + NH3 + H+ + Hydroxypyruvate (rxn00419; conditional)
PPi + L-Serine <=> Phosphate + H+ + phosphoserine (rxn00421; conditional)
H2O2 + Methanol <=> 2 H2O + Formaldehyde (rxn00427; conditional)
  requires: catalase (EC 1.11.1.6) OR peroxidase (EC 1.11.1.7)
2-Oxoglutarate + TPP + H+ <=> CO2 + Succinatesemialdehyde-thiamindiphosphateanion (rxn00442; gapfilling)
S-Adenosyl-L-methionine + L-Methionine <=> S-Adenosyl-homocysteine + S-Methyl-L-methionine (rxn00451; conditional)
MTTL + O-Acetyl-L-homoserine <=> Acetate + L-Methionine + H+ (rxn00453; conditional)
Glyoxalate + L-Methionine <=> Glycine + 4-methylthio 2-oxobutyrate (rxn00454; conditional)
L-Methionine <=> D-Methionine (rxn00457; conditional)
L-Methionine + H+ <=> CO2 + 3-Methylthiopropanamine (rxn00458; conditional)
Pyruvate + UTP <=> UDP + Phosphoenolpyruvate + H+ (rxn00460; conditional)
Ornithine + 2 Benzoyl-CoA <=> 2 CoA + 2 H+ + L-Ornithuric acid (rxn00464; conditional)
H2O + 2 H+ + Citrulline <=> CO2 + NH3 + Ornithine (rxn00465; conditional)
2-Oxoglutarate + Ornithine <=> H2O + L-Glutamate + H+ + 3,4-Dihydro-2H-Pyrrole-2-carboxylate (rxn00468; conditional)
H2O + NAD + L-Tryptophan <=> NADH + NH3 + H+ + Indolepyruvate (rxn00475; conditional)
  requires: tryptophan dehydrogenase (EC 1.4.1.19)
H2O + NADP + L-Tryptophan <=> NADPH + NH3 + H+ + Indolepyruvate (rxn00476; conditional)
  requires: tryptophan dehydrogenase (EC 1.4.1.19)